Pathway: L-methionine biosynthesis via de novo pathway
Organism: Listeria monocytogenes serotype 4b (strain F2365)

Class: Amino-acid biosynthesis

Sub-pathway: L-methionine from L-homocysteine (MetE route)
Step 1 of 1: 5-methyltetrahydropteroyltriglutamate--homocysteine methyltransferase, gene metE (LMOf2365_1705), UniProt Q71YY6, EC 2.1.1.14
  5-methyltetrahydropteroyltri-L-glutamate + L-homocysteine = tetrahydropteroyltri-L-glutamate + L-methionine [RHEA:21196]
  Cofactors: Zn(2+)
  Function: Catalyzes the transfer of a methyl group from 5-methyltetrahydrofolate to homocysteine resulting in methionine formation.
  Evidence for the pathway: by sequence model

Sub-pathway: O-acetyl-L-homoserine from L-homoserine
Step 1 of 1: Homoserine O-acetyltransferase, gene metXA (LMOf2365_0623), UniProt Q722V6, EC 2.3.1.31
  L-homoserine + acetyl-CoA = O-acetyl-L-homoserine + CoA [RHEA:13701]
  Location: Cytoplasm
  Evidence for the pathway: by sequence model
